Organelle-Specific Regulations and Epigenetic Regulators in Ferroptosis
The Organelle-Specific Regulations and Epigenetic Regulators in Ferroptosis. Yixuan Zhang, et al. Front Pharmacol. 2022;13:905501. PMC9247141, F3

The pathway of p53 and Nrf2 in ferroptosis. The generation of ROS, lipid peroxidation and iron homeostasis are the indispensable course in triggering ferroptosis. Nrf2 and p53 participate in ferroptosis by influencing the expression of a series of downstream proteins. For example, Nrf2 promotes the expression of GPX4 and upregulates the expression or the function of solute carrier family seven member 11 (SLC7A11) to exert influence on lipid peroxidation. Nrf2 also activates NADPH oxidases (NOX), NAD(P)H quinone dehydrogenase 1 (NQO1), heme oxygenase 1 (HO1), aldosterone reductases (AKRS), which all contribute to the production of ROS, resulting in ferroptosis. GLS2 induced by p53 inhibit the depletion of ROS. P53 also promote the synthesis of Spermidine/spermine N1-acetyltransferase 1 (SAT1) and dipeptidyl peptidase 4 (DPP4), which enhance the lipid peroxidation. P53 also regulates frataxin, ferredoxin one and 2 (Fdx1/Fdx2), iron-sulfur cluster assembly enzyme (ISCU), SAT1, the activation of those molecules contributes to iron homeostasis.

Possible Homo sapiens genes, matched automatically to the figure's text: NFE2L2, GLS2, SLC3A2, SLC7A11, GPX4, SAT1, DPP4, FDX2, FDX1, SLC25A28
Possible Mus musculus genes, matched automatically to the figure's text: Nfe2l2, Gls2, Slc3a2, Slc7a11, Gpx4, Sat1, Dpp4, Fdx2, Fdx1, Slc25a28
